FPGT (Homo sapiens): relations recorded in HumanCyc
The pairs below are inferred automatically from reactions and complexes. Any citations are for those, not for the pair itself.

FPGT catalyses a step that precedes the step catalysed by FUT1 [PMID 2118655, 18685093]; FUT2 [PMID 804484, 6588382, 7876235, 18685093, 35508452]; FUT3 [PMID 1977660, 8240337, 24068663, 35508452]; FUT5 [PMID 11819805]; FUT6 [PMID 1339443]; FUT9 [PMID 10386598]; GFUS; POFUT1; POFUT2; SLC35C1 [PMID 11326280, 16086588, 24403049].